DDX55: innate immunity interactions
Curated in InnateDB. Organism: Homo sapiens.

- APP interacts with DDX55 (physical association). protein array, PMID 21832049